Subunit: HOOK1
Organism: Homo sapiens

Complexes listed under this subunit:
1. Hook1-Vps39 complex: VPS39, HOOK1 [CORUM; PMID 18799622]